Relations of Homo sapiens PPP2R1A in Comparative Toxicogenomics Database, through Pathway Commons
Gene-to-gene relations here were derived automatically, often by joining two papers through a shared chemical. They need not mean that one gene acts on the other.

PPP2R1A changes the state of TFE3 [PMID 29945972].
PPP2R1A controls expression of CXCL8 [PMID 22223484]; MMP1 [PMID 22223484].
PPP2R1A has its state changed by ABCC2 [PMID 27393157, 29984889, 31348918]; OGA; PTK2 [PMID 21655183]; SLCO1B1 [PMID 23564645, 27393157, 29984889]; SLCO1B3 [PMID 17369605, 25456266, 26134461, 27393157, 29984889].
PPP2R1A is affected by (Z)-3-butylidenephthalide [PMID 23770345]; 2,4-dibromophenyl 2,4,6-tribromophenyl ether [PMID 31675489]; 4,4'-sulfonyldiphenol [PMID 34186270]; Arsenic [PMID 18414638]; Bisphenol B [PMID 34186270]; Copper [PMID 30911355]; FR900359 [PMID 37730182]; Glyphosate [PMID 31295307]; Rosiglitazone [PMID 17639046]; Selenium [PMID 19244175]; Vitamin E [PMID 19244175]; aflatoxin B1 [PMID 28458013, 30157460]; atrazine [PMID 22378314]; bisphenol A [PMID 34186270]; bisphenol F [PMID 34186270]; butan-1-ol [PMID 29432896]; camptothecin [PMID 25772433]; chelator [PMID 30911355]; chlorogenic acid [PMID 29136249]; cobalt dichloride [PMID 19376846]; copper(II) oxide [PMID 25470785]; crocidolite asbestos [PMID 29523930]; decabromodiphenyl ether [PMID 31675489]; doxorubicin [PMID 29803840]; enzyme inhibitor [PMID 23301498].
PPP2R1A is affected by fenpyroximate [PMID 33512557]; formaldehyde [PMID 18045764]; ivermectin [PMID 32959892]; lead(0) [PMID 19921347]; microcystin RR [PMID 19111056]; microcystin-LR [PMID 18214937, 22000993, 27393157, 29984889]; nickel sulfate [PMID 18651567]; niclosamide [PMID 22576131]; okadaic acid [PMID 18937299]; paracetamol [PMID 29136249]; sodium arsenite [PMID 34032870]; sulindac sulfide [PMID 12734198]; sunitinib [PMID 31533062]; thapsigargin [PMID 22378314]; triterpene [PMID 18422750]; tunicamycin [PMID 22378314]; valproic acid [PMID 29154799].
PPP2R1A is in a complex with PPP2CA [PMID 10681496, 11588171, 12370081, 12506124, 15761952, 18782753].